Pathway figure: Aurora kinase A and aurora kinase B interact with oncogenes to initiate tumorigenesis
Paper: Network analysis revealed aurora kinase dysregulation in five gynecological types of cancer. Shikha Suman, et al. Oncol Lett. 2018 Jan;15(1):1125-1132. PMC5769420, Figure 4
Candidate Homo sapiens genes, from OCR of the figure and alias matching: AURKA, BRCA1, RALA

Caption: (A) Aurora kinase A and aurora kinase B interact with oncogenes to initiate tumorigenesis. (B) Function of the AURKA pathway. CENPF, centromere protein F; BIRC5, baculoviral IAP repeat containing 5; UBE2C, ubiquitin-conjugating enzyme E2 C; DLGAP5, DLG associated protein 5; CCNB2, cyclin 2; AURKA, aurora kinase A; KIF20A, kinesin family member 20A; TOP2A, DNA topoisomerase II-α.
